microRNA: mmu-miR-210-3p
Species: Homo sapiens
Database: miRTarBase
Content: experimentally tested microRNA to target interactions; genes are those of the organism named

Repressed targets with strong evidence (1):
- NFKB1 (nuclear factor kappa B subunit 1): Luciferase reporter assay, qRT-PCR, Western blot (site UGAAAUGUAGUUGCCACGCACAG, UGAAAUGUAGUUGCGAAUUCGUA); PMID 22575656
